ATP2B2: innate immunity interactions
Curated in InnateDB. Organism: Homo sapiens.

ATP2B2 interacts with NOS3 (physical association). coimmunoprecipitation, endothelial cell, umbilical vein endothelial cell line, PMID 20211863
ATP2B2 physically interacts with SNTA1 (physical interaction). peptide array, PMID 15123239; unspecified method, PMID 15123239
ERBB2IP physically interacts with ATP2B2 (physical interaction). peptide array, PMID 15123239; unspecified method, PMID 15123239